Metabolic Role of GABA in the Secretory Function of Pancreatic Beta-Cells: Its Hypothetical Implication in Beta-Cell Degradation in Type 2 Diabetes
Metabolic Role of GABA in the Secretory Function of Pancreatic β-Cells: Its Hypothetical Implication in β-Cell Degradation in Type 2 Diabetes. Jorge Tamarit-Rodriguez, et al. Metabolites. 2023 Jun;13(6). PMC10301494, F2

Postulated metabolic pathway leading to the stimulation of insulin secretion by L-leucine plus L-glutamine

Automatic matches of the figure's words to Homo sapiens gene names (unchecked): ATP8A2, WDTC1, ALDH5A1, DECR1, GLUD1, UGDH, H6PD, CRYL1, CALR, TRIM21, ABAT, GAD1, GAD2
